Curated chemical-gene interactions, Comparative Toxicogenomics Database
Organism: Homo sapiens

The compound results in decreased expression of protein:
- ABCF1, ACOT9, ANP32AP1, ARHGAP1, ARIH1, ARPC3, ARPP19, ATP2B1, BCAR1, BCL2, BZW1, CALD1, CALU, CAVIN3, CC2D1B, CKAP5, CLIP1, COA6, COASY, COPS2, COPS3, CPT1A, CRIP2, CRYZ, CSDE1, DCAF7, DCTN2, DDX19B, DDX50, DNAJB11, DPP3, DYNC1I2, DYNC1LI2, EEF1A2, EIF1, EIF4A2, EXOC8, FAF2, FAH, TIMCC, FKBP8, FLYWCH2, FMR1, GALK1, GANAB, GLRX, GPX4, GSN, GTPBP4, HINT2, HK1, HMGA1, HMOX1, HNRNPCL1, IGF2BP3, IPO9, IQGAP3, JPT2, LETM1, LTA4H, MAK16, MAP2K2, METAP2, MTOR, NCEH1, NDUFB5, NELFE, NFU1, NUBP2, NUFIP2, NUP155, PALLD, PAWR, PIN1, POTEKP, PPIL3, PPP2CB, PRKAR1A, PRKCA, PRPF4, PRPSAP1, PYM1, RAB3GAP1, RANBP2, RBM39, REEP5, RHOB, RNF40, ROCK2, RPA2, RPS28, SEPTIN11, SKIC3, SMARCA5, SMS, SNCG, SNRPE, SNW1, SNX1, SNX2, SPDL1, SRI, SRP19, SRP68, SRPRA, STXBP1, SYVN1, TMA7, TMED4, TSNAX (PMID 20109541)

The compound results in increased expression of protein:
- ACBD3, ALDH5A1, AP2A1, ATAD3A, BAD, BAX, CALD1, COX6C, CSTB, DECR2, DHX8, EEF1A1, GGH, GMPPB, HIBCH, HK1, HNRNPUL2, MAN1B1, MAP1B, NCAPH, NIPSNAP1, PDS5A, PICALM, PRAF2, RAF1, RBM39, RFC4, RMND5A, RPS6KA3, SLC25A10, STAT1, SWAP70, TOP1, TSR2, UAP1, UGT1A7, VPS45, WDHD1 (PMID 20109541)

The compound results in increased cleavage of protein:
- CASP3 (PMID 20109541)

Interactions in context:
- the compound binds to and results in decreased activity of DRD1 protein (PMID 17361394)
- the compound binds to and results in decreased activity of DRD2 protein (PMID 17361394)
- the compound inhibits the reaction [SLC22A1 protein results in increased uptake of Monocrotaline] (PMID 23831208)
- the compound inhibits the reaction [SLC22A1 protein results in increased uptake of retrorsine] (PMID 24799337)
- the compound inhibits the reaction [SLC22A2 protein results in increased import of Oxaliplatin] (PMID 34252480)
- the compound inhibits the reaction [SLC22A4 protein results in increased import of Oxaliplatin] (PMID 34252480)
- the compound inhibits the reaction [SLC22A5 protein results in increased import of Oxaliplatin] (PMID 34252480)

Effects on cell and tissue processes:
- the compound inhibits the reaction [[SLC22A2 protein results in increased susceptibility to Oxaliplatin] which results in decreased cellular metabolic process], in Madin Darby Canine Kidney Cells (PMID 34252480)
- the compound inhibits the reaction [[SLC22A4 protein affects the susceptibility to Oxaliplatin] which results in decreased cellular metabolic process], in Madin Darby Canine Kidney Cells (PMID 34252480)
- the compound inhibits the reaction [[SLC22A5 protein affects the susceptibility to Oxaliplatin] which results in decreased cellular metabolic process], in Madin Darby Canine Kidney Cells (PMID 34252480)
- the compound inhibits the reaction [[SLC22A2 protein results in increased import into cell] which results in increased import of Oxaliplatin], in Madin Darby Canine Kidney Cells (PMID 34252480)
- the compound inhibits the reaction [[SLC22A4 protein results in increased import into cell] which results in increased import of Oxaliplatin], in Madin Darby Canine Kidney Cells (PMID 34252480)
- the compound inhibits the reaction [[SLC22A5 protein results in increased import into cell] which results in increased import of Oxaliplatin], in Madin Darby Canine Kidney Cells (PMID 34252480)
- the compound inhibits the reaction [[SLC22A2 protein results in increased susceptibility to Oxaliplatin] which results in increased lactate dehydrogenase activity], in Madin Darby Canine Kidney Cells, Extracellular Fluid (PMID 34252480)
- the compound inhibits the reaction [[SLC22A4 protein results in increased susceptibility to Oxaliplatin] which results in increased lactate dehydrogenase activity], in Madin Darby Canine Kidney Cells, Extracellular Fluid (PMID 34252480)
- the compound inhibits the reaction [[SLC22A5 protein results in increased susceptibility to Oxaliplatin] which results in increased lactate dehydrogenase activity], in Madin Darby Canine Kidney Cells, Extracellular Fluid (PMID 34252480)

Compound: tetrahydropalmatine (MeSH C014215)
